Class: G protein-coupled receptor

Members:
NTS1 receptor: NTSR1 (neurotensin receptor 1)
NTS2 receptor: NTSR2 (neurotensin receptor 2)

Target family: Neurotensin receptors